malonic acid
Sus scrofa, Comparative Toxicogenomics Database, MeSH C030290

Effects on cell and tissue processes:
- malonic acid results in decreased mitochondrial electron transport, succinate to ubiquinone, in Brain, Mitochondria (PMID 33359020)
- [malonic acid results in decreased mitochondrial electron transport, succinate to ubiquinone] which results in decreased metabolism of Oxygen, in Brain, Mitochondria (PMID 33359020)
